EC 2.3.1.257: N-terminal L-serine N(alpha)-acetyltransferase NatD

Reaction catalysed:
- N-terminal L-seryl-[histone H4] + acetyl-CoA = N-terminal N(alpha)-acetyl-L-seryl-[histone H4] + CoA + H(+)
- N-terminal L-seryl-[histone H2A] + acetyl-CoA = N-terminal N(alpha)-acetyl-L-seryl-[histone H2A] + CoA + H(+)
Comments:
- N-terminal-acetylases (NATs) catalyze the covalent attachment of an acetyl moiety from acetyl-CoA to the free alpha-amino group at the N-terminus of a protein.
- This irreversible modification neutralizes the positive charge at the N-terminus and makes the N-terminal residue larger and more hydrophobic.
- NatD is found in all eukaryotic organisms, and acetylates solely the serine residue at the N-terminus of histones H2A or H4.
- Efficient recognition and acetylation by NatD requires at least the first 30 to 50 highly conserved amino acid residues of the histone N terminus.
- Formerly EC 2.3.1.88.
Class: Transferases (EC 2.-.-.-) > Acyltransferases (EC 2.3.-.-) > Transferring groups other than amino-acyl groups (EC 2.3.1.-)
Rhea reactions: N-terminal L-seryl-[histone H4] + acetyl-CoA = N-terminal N(alpha)-acetyl-L-seryl-[histone H4] + CoA + H(+) (RHEA:50596); N-terminal L-seryl-[histone H2A] + acetyl-CoA = N-terminal N(alpha)-acetyl-L-seryl-[histone H2A] + CoA + H(+) (RHEA:50600)

Swiss-Prot proteins (6 in 6 organisms):
- Danio rerio (Zebrafish) (Brachydanio rerio): naa40 (Q568K5)
- Homo sapiens (Human): NAA40 (Q86UY6)
- Mus musculus (Mouse): Naa40 (Q8VE10)
- Saccharomyces cerevisiae (strain ATCC 204508 / S288c) (Baker's yeast): NAT4 (Q04751)
- Schizosaccharomyces pombe (strain 972 / ATCC 24843) (Fission yeast): naa40 (Q9USH6)
- Xenopus laevis (African clawed frog): naa40 (Q6NUH2)
